Equation: 2 Fe(III)-[cytochrome b1] + formate = 2 Fe(II)-[cytochrome b1] + CO2 + H(+)
Left side:
- 2 x Fe(III)-[cytochrome b1]: GENERIC:10436; reactive part Fe(3+) (CHEBI:29034)
- formate: CHEBI:15740; formula CHO2, charge -1; SMILES O=C[O-]
Right side:
- 2 x Fe(II)-[cytochrome b1]: GENERIC:10437; reactive part Fe(2+) (CHEBI:29033)
- CO2 [carbon dioxide]: CHEBI:16526; formula CO2, charge 0; SMILES O=C=O
- H(+) [hydron]: CHEBI:15378; formula H, charge 1; SMILES [H+]
Reaction SMILES (left to right): [Fe+3].[Fe+3].[H]C(=O)[O-]>>[Fe+2].[Fe+2].O=C=O.[H+]
Status: approved, chemically balanced.

Enzyme classification: EC 1.2.2.1, formate dehydrogenase (cytochrome)
Gene Ontology function: GO:0047898 formate dehydrogenase (cytochrome) activity
Cross-references: MetaCyc FORMATE-DEHYDROGENASE-CYTOCHROME-RXN; KEGG R03146
Comment: Published in: Gale, E.F. Formic dehydrogenase of Bacterium coli: its inactivation by oxygen and its protection in the bacterial cell. Biochem. J. 33 (1939) 1012–1027.
Rhea entry RHEA:21520.
